N(7)-methylguanine-tRNA biosynthesis in Bacteroides fragilis (strain YCH46)

Class: tRNA modification

Member: tRNA (guanine-N(7)-)-methyltransferase, gene trmB (BF3995), UniProt Q64P45, EC 2.1.1.33
  guanosine(46) in tRNA + S-adenosyl-L-methionine = N(7)-methylguanosine(46) in tRNA + S-adenosyl-L-homocysteine [RHEA:42708]
  Function: Catalyzes the formation of N(7)-methylguanine at position 46 (m7G46) in tRNA.
  Evidence for the pathway: by sequence model
